# ZNF160 (zinc finger protein 160)

Organism: Homo sapiens
Source: TRRUST v2
Content: regulatory links found by sentence-based text mining and checked by hand

Repressed targets (1):
- TLR4 (toll like receptor 4): PMID 19846881
